Art1 (MGI:MGI:107511)
GO-CAM causal activity model. Organism: Mus musculus.

Annotated activities:
- Art1 has NAD+ poly-ADP-ribosyltransferase activity [PMID 11587854, PMID 8704249]
Other statements:
- Art1 (located in cell surface) [PMID 8704249]
- Art1 (located in cell surface) [PMID 9041192]
- Art1 (located in membrane) [PMID 8704249]
- Art1 (located in membrane) [PMID 9052744]